A drug

[Properties]
Formula: C16H15N. C4H4O4
Exact mass: 337.1314
Mol weight: 337.37

[Efficacy]
Neuroprotectant

[Pathways of the targets]
Neuroactive ligand-receptor interaction (hsa04080)
Glutamatergic synapse (hsa04724)
Dopaminergic synapse (hsa04728)

[Interactions]
Drug interaction

[Class]
Neuropsychiatric agent
DG01498  NMDA receptor antagonist

This drug is Dizocilpine maleate (USAN).
KEGG drug D03878

[Classification]
Drug groups > Neuropsychiatric agent > DG01498  NMDA receptor antagonist
Target-based classification of drugs > Ion channels > Ligand-gated ion channels > Glutamate (ionotropic), NMDA > GRIN (NMDAR)

[Cross-references]
CAS: 77086-22-7
PubChem: 17397962
LigandBox: D03878
NIKKAJI: J320.607F
